Automatic matches of the figure's words to Homo sapiens gene names (unchecked): FBP1, PEPC, MAL

Caption: Temporal changes in the transcriptome related to the central metabolic pathway in a synchronized C. merolae culture. Cells were cultured in an inorganic photoautotrophic medium and subjected to an LD cycle. The transcriptome was examined by microarray analysis at the indicated time points (the onset of the second light period was defined as h 0). The respective amounts of mRNA relative to the total amount of mRNA were determined through quantile normalization. Microarray data representative of all the genes and certain selected genes are shown in . The results of two independent replicate cultures (Rep. 1 and Rep. 2; cultured at different times) are shown. Relative mRNA levels (y axis) at the indicated time points (x axis) are shown. The average concentration from h 0 to h 20 was normalized as 1.0 for the respective mRNAs. The determinations of the subcellular localization of the enzymes were based on previous analyses (). The red and blue arrows indicate that mRNA was upregulated ([sum of the levels measured at h 16 and h 20/sum of the levels measured at h 4 and h 8] > 2.5) and downregulated ([sum of the levels measured at h 16 and h 20/sum of the levels measured at h 4 and h 8] < 0.4) during the night, respectively. The gray arrow indicates that the magnitude of change in the mRNA level was lower than that determined as described above.
Paper: Day/Night Separation of Oxygenic Energy Metabolism and Nuclear DNA Replication in the Unicellular Red Alga Cyanidioschyzon merolae. Shin-ya Miyagishima, et al. mBio. 2019 Jul-Aug;10(4):e00833-19. PMC6606799, F2
Pathway figure: Temporal changes in the transcriptome related to the central metabolic pathway in a synchronized C
